PRKAR1A: innate immunity interactions
Curated in InnateDB. Organism: Homo sapiens.

PRKAR1A interacts with MTOR (physical association). anti tag coimmunoprecipitation, kidney cell line, PMID 16963469
Ubiquitination reaction involving PRKAR1A and UBB (ubiquitination reaction). ubiquitinase assay, T cell, T-lymphocyte cell line, PMID 24816145